Caption: Expression of orthologs annotated for the Kyoto Encyclopedia of Genes and Genomes (KEGG) long-term depression (ko04730) pathway present in buccal S sensory neuron (BSC) expression clusters with decreasing trend (B3 and B4). Each node of the pathway diagram represents an ortholog assigned to an Aplysia californica transcript. Nodes are divided into six colored sections, from left to right, ages 7 to 12 months. Node sections are colored according to their mean centered and variance scaled expression, together representing the expression trends of each node across the aging process. Nodes that are not colored were absent from the gene sets of expression clusters B3 and B4. Pathway enrichment demonstrates broad downregulation of key signaling cascades in aging.
Paper: Changes in Metabolism and Proteostasis Drive Aging Phenotype in Aplysia californica Sensory Neurons. Nicholas S. Kron, et al. Front Aging Neurosci. 2020;12:573764. PMC7522570, F6
Pathway figure: Expression of orthologs annotated for the Kyoto Encyclopedia of Genes and Genomes (KEGG) long-term depression (ko04730) pathway present in buccal S sensory neuron (BSC) expression clusters with decreasing trend (B3 and B4)
